acetylthiocholine iodide
Electrophorus electricus, Comparative Toxicogenomics Database, MeSH C543539

Interactions in context:
- ACHE protein results in increased hydrolysis of acetylthiocholine iodide (PMID 11053541)
- Dichlorvos inhibits the reaction [ACHE protein results in increased hydrolysis of acetylthiocholine iodide] (PMID 11053541)
